Reactions with no subsystem in Homo sapiens (part 2 of 3)
Subsystem of Smith2011_HumanHeartMitochondrian_MetabolicModel (BioModels MODEL1106160000), a genome-scale metabolic model of Homo sapiens. It holds 323 reactions.

102. R00258MM L-Alanine+2-Oxoglutarate-->Pyruvate+L-Glutamate (R00258MM)
   C00022MM Pyruvate + C00025MM L-Glutamate => C00041MM L-Alanine + C00026MM 2-Oxoglutarate  (mitochondrion)

103. R00355MM L-Aspartate+2-Oxoglutarate-->Oxaloacetate+L-Glutamate (R00355MM)
   C00049MM L-Aspartate + C00026MM 2-Oxoglutarate <=> C00036MM Oxaloacetate + C00025MM L-Glutamate  (mitochondrion)

104. R00895MM L-Cysteine+2-Oxoglutarate-->Mercaptopyruvate+L-Glutamate (R00895MM)
   C00097MM L-Cysteine + C00026MM 2-Oxoglutarate <=> C00957MM Mercaptopyruvate + C00025MM L-Glutamate  (mitochondrion)

105. R01090MM L-Leucine+2-Oxoglutarate-->4-Methyl-2-oxopentanoate+L-Glutamate (R01090MM)
   C00123MM L-Leucine + C00026MM 2-Oxoglutarate <=> C00233MM 4-Methyl-2-oxopentanoate + C00025MM L-Glutamate  (mitochondrion)

106. R01214MM L-Valine+2-Oxoglutarate-->3-Methyl-2-oxobutanoicacid+L-Glutamate (R01214MM)
   C00183MM L-Valine + C00026MM 2-Oxoglutarate <=> C00141MM 3-Methyl-2-oxobutanoic acid + C00025MM L-Glutamate  (mitochondrion)

107. R01939MM L-2-Aminoadipate+2-Oxoglutarate-->2-Oxoadipate+L-Glutamate (R01939MM)
   C00956MM L-2-Aminoadipate + C00026MM 2-Oxoglutarate <=> C00322MM 2-Oxoadipate + C00025MM L-Glutamate  (mitochondrion)

108. R02199MM L-Isoleucine+2-Oxoglutarate-->(S)-3-Methyl-2-oxopentanoicacid+L-Glutamate (R02199MM)
   C00407MM L-Isoleucine + C00026MM 2-Oxoglutarate <=> C00671MM (S)-3-Methyl-2-oxopentanoic acid + C00025MM L-Glutamate  (mitochondrion)

109. BioMass1 BioMass - AminoAcids (BioMass1)
   C00041MM L-Alanine + C00152MM L-Asparagine + C00049MM L-Aspartate + C00097MM L-Cysteine + C00025MM L-Glutamate + C00064MM L-Glutamine + C00037MM Glycine + C00148MM L-Proline + C00065MM L-Serine + C00082MM L-Tyrosine + C00062MM L-Arginine + C00407MM L-Isoleucine + C00135MM L-Histidine + C00123MM L-Leucine + C00047MM L-Lysine + C00073MM L-Methionine + C00079MM L-Phenylalanine + C00188MM L-Threonine + C00078MM L-Tryptophan + C00183MM L-Valine => C00000MM Biomass  (mitochondrion)

110. R04225MM (S)-3-Methyl-2-oxopentanoicacid+EnzymeN6-(lipoyl)lysine-->[Dihydrolipoyllysine-residue(2-methylpropanoyl)transferase]S-(2-methylbutanoyl)dihydrolipoyllysine+CO2 (R04225MM)
   C00671MM (S)-3-Methyl-2-oxopentanoic acid + C15972MM Enzyme N6-(lipoyl)lysine + C00080MM H+ => C15979MM [Dihydrolipoyllysine-residue (2-methylpropanoyl)transferase] + C00011MM CO2  (mitochondrion)

111. R03174MM (S)-2-Methylbutanoyl-CoA+EnzymeN6-(dihydrolipoyl)lysine-->CoA+[Dihydrolipoyllysine-residue(2-methylpropanoyl)transferase]S-(2-methylbutanoyl)dihydrolipoyllysine (R03174MM)
   C15980MM (S)-2-Methylbutanoyl-CoA + C15973MM Enzyme N6-(dihydrolipoyl)lysine <=> C00010MM CoA + C15979MM [Dihydrolipoyllysine-residue (2-methylpropanoyl)transferase]  (mitochondrion)

112. R00927MM Propanoyl-CoA+Acetyl-CoA-->CoA+2-Methylacetoacetyl-CoA (R00927MM)
   C00100MM Propanoyl-CoA + C00024MM Acetyl-CoA <=> C00010MM CoA + C03344MM 2-Methylacetoacetyl-CoA  (mitochondrion)

113. R00935MM (S)-Methylmalonatesemialdehyde+CoA+NAD+-->Propanoyl-CoA+CO2+NADH+H+ (R00935MM)
   C06002MM (S)-Methylmalonate semialdehyde + C00010MM CoA + C00003MM NAD+ => C00100MM Propanoyl-CoA + C00011MM CO2 + C00004MM NADH  (mitochondrion)

114. R01859MM ATP+Propanoyl-CoA+HCO3--->ADP+Orthophosphate+(S)-2-Methyl-3-oxopropanoyl-CoA (R01859MM)
   C00002MM ATP + C00100MM Propanoyl-CoA + C00288MM HCO3- => C00008MM ADP + C00009MM Orthophosphate + C00683MM (S)-Methylmalonyl-CoA + C00080MM H+  (mitochondrion)

115. R00268MM Oxalosuccinate-->2-Oxoglutarate+CO2 (R00268MM)
   C05379MM Oxalosuccinate + C00080MM H+ => C00026MM 2-Oxoglutarate + C00011MM CO2  (mitochondrion)

116. R00621MM 2-Oxoglutarate+Thiamindiphosphate-->3-Carboxy-1-hydroxypropyl-ThPP+CO2 (R00621MM)
   C00026MM 2-Oxoglutarate + C00068MM Thiamin diphosphate + C00080MM H+ => C05381MM 3-Carboxy-1-hydroxypropyl-ThPP + C00011MM CO2  (mitochondrion)

117. R03316MM 3-Carboxy-1-hydroxypropyl-ThPP+EnzymeN6-(lipoyl)lysine-->[Dihydrolipoyllysine-residuesuccinyltransferase]S-succinyldihydrolipoyllysine+Thiamindiphosphate (R03316MM)
   C05381MM 3-Carboxy-1-hydroxypropyl-ThPP + C15972MM Enzyme N6-(lipoyl)lysine <=> C16254MM [Dihydrolipoyllysine-residue succinyltransferase] + C00068MM Thiamin diphosphate  (mitochondrion)

118. R03270MM 2-(alpha-Hydroxyethyl)thiaminediphosphate+EnzymeN6-(lipoyl)lysine-->[Dihydrolipoyllysine-residueacetyltransferase]S-acetyldihydrolipoyllysine+Thiamindiphosphate (R03270MM)
   C05125MM 2-(alpha-Hydroxyethyl)thiamine diphosphate + C15972MM Enzyme N6-(lipoyl)lysine <=> C16255MM [Dihydrolipoyllysine-residue acetyltransferase] + C00068MM Thiamin diphosphate  (mitochondrion)

119. R07599MM 3-Methyl-2-oxobutanoicacid+Thiamindiphosphate-->2-Methyl-1-hydroxypropyl-ThPP+CO2 (R07599MM)
   C00141MM 3-Methyl-2-oxobutanoic acid + C00068MM Thiamin diphosphate + C00080MM H+ => C15976MM 2-Methyl-1-hydroxypropyl-ThPP + C00011MM CO2  (mitochondrion)

120. R07600MM 2-Methyl-1-hydroxypropyl-ThPP+EnzymeN6-(lipoyl)lysine-->[Dihydrolipoyllysine-residue(2-methylpropanoyl)transferase]S-(2-methylpropanoyl)dihydrolipoyllysine+Thiamindiphosphate (R07600MM)
   C15976MM 2-Methyl-1-hydroxypropyl-ThPP + C15972MM Enzyme N6-(lipoyl)lysine <=> C15977MM [Dihydrolipoyllysine-residue (2-methylpropanoyl)transferase] + C00068MM Thiamin diphosphate  (mitochondrion)

121. R07601MM 4-Methyl-2-oxopentanoate+Thiamindiphosphate-->3-Methyl-1-hydroxybutyl-ThPP+CO2 (R07601MM)
   C00233MM 4-Methyl-2-oxopentanoate + C00068MM Thiamin diphosphate + C00080MM H+ => C15974MM 3-Methyl-1-hydroxybutyl-ThPP + C00011MM CO2  (mitochondrion)

122. R07602MM 3-Methyl-1-hydroxybutyl-ThPP+EnzymeN6-(lipoyl)lysine-->[Dihydrolipoyllysine-residue(2-methylpropanoyl)transferase]S-(3-methylbutanoyl)dihydrolipoyllysine+Thiamindiphosphate (R07602MM)
   C15974MM 3-Methyl-1-hydroxybutyl-ThPP + C15972MM Enzyme N6-(lipoyl)lysine <=> C15975MM [Dihydrolipoyllysine-residue (2-methylpropanoyl)transferase] + C00068MM Thiamin diphosphate  (mitochondrion)

123. R07603MM (S)-3-Methyl-2-oxopentanoicacid+Thiamindiphosphate-->2-Methyl-1-hydroxybutyl-ThPP+CO2 (R07603MM)
   C00671MM (S)-3-Methyl-2-oxopentanoic acid + C00068MM Thiamin diphosphate + C00080MM H+ => C15978MM 2-Methyl-1-hydroxybutyl-ThPP + C00011MM CO2  (mitochondrion)

124. R07604MM 2-Methyl-1-hydroxybutyl-ThPP+EnzymeN6-(lipoyl)lysine-->[Dihydrolipoyllysine-residue(2-methylpropanoyl)transferase]S-(2-methylbutanoyl)dihydrolipoyllysine+Thiamindiphosphate (R07604MM)
   C15978MM 2-Methyl-1-hydroxybutyl-ThPP + C15972MM Enzyme N6-(lipoyl)lysine <=> C15979MM [Dihydrolipoyllysine-residue (2-methylpropanoyl)transferase] + C00068MM Thiamin diphosphate  (mitochondrion)

125. R04097MM 3-Methylbutanoyl-CoA+EnzymeN6-(dihydrolipoyl)lysine-->CoA+[Dihydrolipoyllysine-residue(2-methylpropanoyl)transferase]S-(3-methylbutanoyl)dihydrolipoyllysine (R04097MM)
   C02939MM 3-Methylbutanoyl-CoA + C15973MM Enzyme N6-(dihydrolipoyl)lysine <=> C00010MM CoA + C15975MM [Dihydrolipoyllysine-residue (2-methylpropanoyl)transferase]  (mitochondrion)

126. R01176MM ATP+Butanoicacid+CoA-->AMP+Pyrophosphate+Butanoyl-CoA (R01176MM)
   C00002MM ATP + C00246MM Butanoic acid + C00010MM CoA => C00020MM AMP + C00013MM Pyrophosphate + C00136MM Butanoyl-CoA + C00080MM H+  (mitochondrion)

127. R00275MM 2O2.-+2H+-->H2O2+Oxygen (R00275MM)
   2 C00704MM O2.- + 2 C00080MM H+ => C00027MM H2O2 + C00007MM Oxygen  (mitochondrion)

128. R00388MM Acyl-CoA+Oxygen-->trans-2,3-Dehydroacyl-CoA+H2O2 (R00388MM)
   C00040MM Acyl-CoA + C00007MM Oxygen <=> C00658MM trans-2,3-Dehydroacyl-CoA + C00027MM H2O2  (mitochondrion)

129. R00274MM H2O2+2Glutathione-->Glutathionedisulfide+2H2O (R00274MM)
   C00027MM H2O2 + 2 C00051MM Glutathione => C00127MM Glutathione disulfide + 2 C00001MM H2O  (mitochondrion)

130. R00710MM Acetaldehyde+NAD++H2O-->Acetate+NADH+H+ (R00710MM)
   C00084MM Acetaldehyde + C00003MM NAD+ + C00001MM H2O => C00033MM Acetate + C00004MM NADH + 2 C00080MM H+  (mitochondrion)

131. R00566MM L-Arginine-->Agmatine+CO2 (R00566MM)
   C00062MM L-Arginine + C00080MM H+ => C00179MM Agmatine + C00011MM CO2  (mitochondrion)

132. R01157MM Agmatine+H2O-->Putrescine+Urea (R01157MM)
   C00179MM Agmatine + C00001MM H2O <=> C00134MM Putrescine + C00086MM Urea  (mitochondrion)

133. R00659MM UTP+Pyruvate-->UDP+Phosphoenolpyruvate (R00659MM)
   C00015MM UDP + C00074MM Phosphoenolpyruvate + C00080MM H+ => C00075MM UTP + C00022MM Pyruvate  (mitochondrion)

134. R00344MM ATP+Pyruvate+HCO3--->ADP+Orthophosphate+Oxaloacetate (R00344MM)
   C00002MM ATP + C00022MM Pyruvate + C00288MM HCO3- => C00008MM ADP + C00009MM Orthophosphate + C00036MM Oxaloacetate + C00080MM H+  (mitochondrion)

135. R00431MM GTP+Oxaloacetate-->GDP+Phosphoenolpyruvate+CO2 (R00431MM)
   C00044MM GTP + C00036MM Oxaloacetate => C00035MM GDP + C00074MM Phosphoenolpyruvate + C00011MM CO2  (mitochondrion)

136. R00724MM ITP+Pyruvate-->IDP+Phosphoenolpyruvate (R00724MM)
   C00104MM IDP + C00074MM Phosphoenolpyruvate + C00080MM H+ => C00081MM ITP + C00022MM Pyruvate  (mitochondrion)

137. R01699MM Pyruvate+EnzymeN6-(lipoyl)lysine-->[Dihydrolipoyllysine-residueacetyltransferase]S-acetyldihydrolipoyllysine+CO2 (R01699MM)
   C00022MM Pyruvate + C15972MM Enzyme N6-(lipoyl)lysine + C00080MM H+ => C16255MM [Dihydrolipoyllysine-residue acetyltransferase] + C00011MM CO2  (mitochondrion)

138. R02569MM Acetyl-CoA+EnzymeN6-(dihydrolipoyl)lysine-->CoA+[Dihydrolipoyllysine-residueacetyltransferase]S-acetyldihydrolipoyllysine (R02569MM)
   C00024MM Acetyl-CoA + C15973MM Enzyme N6-(dihydrolipoyl)lysine <=> C00010MM CoA + C16255MM [Dihydrolipoyllysine-residue acetyltransferase]  (mitochondrion)

139. R01177MM Acetyl-CoA+Butanoyl-CoA-->CoA+3-Oxohexanoyl-CoA (R01177MM)
   C00024MM Acetyl-CoA + C00136MM Butanoyl-CoA <=> C00010MM CoA + C05269MM 3-Oxohexanoyl-CoA  (mitochondrion)

140. R01626MM Malonyl-CoA+Acyl-carrierprotein-->CoA+Malonyl-[acyl-carrierprotein] (R01626MM)
   C00083MM Malonyl-CoA + C00229MM Acyl-carrier protein <=> C00010MM CoA + C01209MM Malonyl-[acyl-carrier protein]  (mitochondrion)

141. R01923MM Palmitoyl-CoA+L-Carnitine-->CoA+L-Palmitoylcarnitine (R01923MM)
   C00154MM Palmitoyl-CoA + C00318MM L-Carnitine <=> C00010MM CoA + C02990MM L-Palmitoylcarnitine  (mitochondrion)

142. R01978MM (S)-3-Hydroxy-3-methylglutaryl-CoA+CoA-->Acetyl-CoA+H2O+Acetoacetyl-CoA (R01978MM)
   C00356MM (S)-3-Hydroxy-3-methylglutaryl-CoA + C00010MM CoA + C00080MM H+ <=> C00024MM Acetyl-CoA + C00001MM H2O + C00332MM Acetoacetyl-CoA  (mitochondrion)

143. R00945MM 5,10-Methylenetetrahydrofolate+Glycine+H2O-->Tetrahydrofolate+L-Serine (R00945MM)
   C00143MM 5,10-Methylenetetrahydrofolate + C00037MM Glycine + C00001MM H2O <=> C00101MM Tetrahydrofolate + C00065MM L-Serine  (mitochondrion)

144. R01082MM (S)-Malate-->Fumarate+H2O (R01082MM)
   C00149MM (S)-Malate <=> C00122MM Fumarate + C00001MM H2O  (mitochondrion)

145. R01325MM Citrate-->cis-Aconitate+H2O (R01325MM)
   C00158MM Citrate <=> C00417MM cis-Aconitate + C00001MM H2O  (mitochondrion)

146. R01655MM 5,10-Methenyltetrahydrofolate+H2O-->10-Formyltetrahydrofolate+H+ (R01655MM)
   C00445MM 5,10-Methenyltetrahydrofolate + C00001MM H2O <=> C00234MM 10-Formyltetrahydrofolate + C00080MM H+  (mitochondrion)

147. R01138MM dATP+Pyruvate-->dADP+Phosphoenolpyruvate (R01138MM)
   C00206MM dADP + C00074MM Phosphoenolpyruvate + C00080MM H+ => C00131MM dATP + C00022MM Pyruvate  (mitochondrion)

148. R01175MM Butanoyl-CoA+FAD-->FADH2+Crotonoyl-CoA (R01175MM)
   C00136MM Butanoyl-CoA + C00016MM FAD + C00080MM H+ => C01352MM FADH2 + C00877MM Crotonoyl-CoA  (mitochondrion)

149. R03026MM (S)-3-Hydroxybutanoyl-CoA-->Crotonoyl-CoA+H2O (R03026MM)
   C01144MM (S)-3-Hydroxybutanoyl-CoA <=> C00877MM Crotonoyl-CoA + C00001MM H2O  (mitochondrion)

150. R01706MM Hexadecanoyl-[acp]+H2O-->Acyl-carrierprotein+Hexadecanoicacid (R01706MM)
   C05764MM Hexadecanoyl-[acp] + C00001MM H2O <=> C00229MM Acyl-carrier protein + C00249MM Hexadecanoic acid + C00080MM H+  (mitochondrion)

151. R01279MM Palmitoyl-CoA+FAD-->trans-Hexadec-2-enoyl-CoA+FADH2 (R01279MM)
   C00154MM Palmitoyl-CoA + C00016MM FAD + C00080MM H+ => C05272MM trans-Hexadec-2-enoyl-CoA + C01352MM FADH2  (mitochondrion)

152. R02661MM 2-Methylpropanoyl-CoA+FAD-->2-Methylprop-2-enoyl-CoA+FADH2 (R02661MM)
   C00630MM 2-Methylpropanoyl-CoA + C00016MM FAD + C00080MM H+ <=> C03460MM 2-Methylprop-2-enoyl-CoA + C01352MM FADH2  (mitochondrion)

153. R03172MM (S)-2-Methylbutanoyl-CoA+FAD-->2-Methylbut-2-enoyl-CoA+FADH2 (R03172MM)
   C15980MM (S)-2-Methylbutanoyl-CoA + C00016MM FAD + C00080MM H+ <=> C03345MM 2-Methylbut-2-enoyl-CoA + C01352MM FADH2  (mitochondrion)

154. R04095MM 3-Methylbutanoyl-CoA+FAD-->3-Methylcrotonyl-CoA+FADH2 (R04095MM)
   C02939MM 3-Methylbutanoyl-CoA + C00016MM FAD + C00080MM H+ <=> C03069MM 3-Methylcrotonyl-CoA + C01352MM FADH2  (mitochondrion)

155. R04433MM Ubiquinone+FADH2-->Ubiquinol+FAD+ (R04433MM)
   C00399MM Ubiquinone + C01352MM FADH2 <=> C00390MM Ubiquinol + C00016MM FAD + C00080MM H+  (mitochondrion)

156. R01253MM L-Proline+FAD-->(S)-1-Pyrroline-5-carboxylate+FADH2 (R01253MM)
   C00148MM L-Proline + C00016MM FAD => C03912MM (S)-1-Pyrroline-5-carboxylate + C01352MM FADH2  (mitochondrion)

157. R03314MM L-Glutamate5-semialdehyde-->(S)-1-Pyrroline-5-carboxylate+H2O (R03314MM)
   C01165MM L-Glutamate 5-semialdehyde <=> C03912MM (S)-1-Pyrroline-5-carboxylate + C00001MM H2O + C00080MM H+  (mitochondrion)

158. R01900MM Isocitrate-->cis-Aconitate+H2O (R01900MM)
   C00311MM Isocitrate <=> C00417MM cis-Aconitate + C00001MM H2O  (mitochondrion)

159. R02029MM Phosphatidylglycerophosphate+H2O-->Phosphatidylglycerol+Orthophosphate (R02029MM)
   C03892MM Phosphatidylglycerophosphate + C00001MM H2O => C00344MM Phosphatidylglycerol + C00009MM Orthophosphate  (mitochondrion)

160. R07390MM 2Phosphatidylglycerol-->Cardiolipin+Glycerol (R07390MM)
   2 C00344MM Phosphatidylglycerol <=> C05980MM Cardiolipin + C00116MM Glycerol  (mitochondrion)

161. BioMass4 BioMass - Lipid (BioMass4)
   0.4 C00157MM Phosphatidylcholine + 0.34 C00350MM Phosphatidylethanolamine + 0.3 C02737MM Phosphatidylserine + 0.18 C05980MM Cardiolipin => C00000MM Biomass  (mitochondrion)

162. R02085MM (S)-3-Hydroxy-3-methylglutaryl-CoA-->3-Methylglutaconyl-CoA+H2O (R02085MM)
   C00356MM (S)-3-Hydroxy-3-methylglutaryl-CoA <=> C03231MM 3-Methylglutaconyl-CoA + C00001MM H2O  (mitochondrion)

163. R02685MM (3S)-3-Hydroxyacyl-CoA-->trans-2,3-Dehydroacyl-CoA+H2O (R02685MM)
   C00640MM (3S)-3-Hydroxyacyl-CoA <=> C00658MM trans-2,3-Dehydroacyl-CoA + C00001MM H2O  (mitochondrion)

164. R03102MM L-2-Aminoadipate6-semialdehyde+NAD++H2O-->L-2-Aminoadipate+NADH+H+ (R03102MM)
   C04076MM L-2-Aminoadipate 6-semialdehyde + C00003MM NAD+ + C00001MM H2O => C00956MM L-2-Aminoadipate + C00004MM NADH + 2 C00080MM H+  (mitochondrion)

165. R01700MM 2-Oxoglutarate+EnzymeN6-(lipoyl)lysine-->[Dihydrolipoyllysine-residuesuccinyltransferase]S-succinyldihydrolipoyllysine+CO2 (R01700MM)
   C00026MM 2-Oxoglutarate + C15972MM Enzyme N6-(lipoyl)lysine + C00080MM H+ => C16254MM [Dihydrolipoyllysine-residue succinyltransferase] + C00011MM CO2  (mitochondrion)

166. R02570MM Succinyl-CoA+EnzymeN6-(dihydrolipoyl)lysine-->CoA+[Dihydrolipoyllysine-residuesuccinyltransferase]S-succinyldihydrolipoyllysine (R02570MM)
   C00091MM Succinyl-CoA + C15973MM Enzyme N6-(dihydrolipoyl)lysine <=> C00010MM CoA + C16254MM [Dihydrolipoyllysine-residue succinyltransferase]  (mitochondrion)

167. R02241MM Phosphatidate+CoA-->1-Acyl-sn-glycerol3-phosphate+Palmitoyl-CoA (R02241MM)
   C00416MM Phosphatidate + C00010MM CoA <=> C00681MM 1-Acyl-sn-glycerol 3-phosphate + C00154MM Palmitoyl-CoA  (mitochondrion)

168. R02571MM Glutaryl-CoA+Dihydrolipoamide-->CoA+S-Glutaryldihydrolipoamide (R02571MM)
   C00527MM Glutaryl-CoA + C15973MM Enzyme N6-(dihydrolipoyl)lysine <=> C00010MM CoA + C06157MM [Dihydrolipoyllysine-residue succinyltransferase]  (mitochondrion)

169. R02662MM 2-Methylpropanoyl-CoA+EnzymeN6-(dihydrolipoyl)lysine-->CoA+[Dihydrolipoyllysine-residue(2-methylpropanoyl)transferase]S-(2-methylpropanoyl)dihydrolipoyllysine (R02662MM)
   C00630MM 2-Methylpropanoyl-CoA + C15973MM Enzyme N6-(dihydrolipoyl)lysine <=> C00010MM CoA + C15977MM [Dihydrolipoyllysine-residue (2-methylpropanoyl)transferase]  (mitochondrion)

170. R03778MM Octanoyl-CoA+Acetyl-CoA-->CoA+3-Oxodecanoyl-CoA (R03778MM)
   C01944MM Octanoyl-CoA + C00024MM Acetyl-CoA <=> C00010MM CoA + C05265MM 3-Oxodecanoyl-CoA  (mitochondrion)

171. R03858MM Lauroyl-CoA+Acetyl-CoA-->CoA+3-Oxotetradecanoyl-CoA (R03858MM)
   C01832MM Lauroyl-CoA + C00024MM Acetyl-CoA <=> C00010MM CoA + C05261MM 3-Oxotetradecanoyl-CoA  (mitochondrion)

172. R03991MM Tetradecanoyl-CoA+Acetyl-CoA-->CoA+3-Oxopalmitoyl-CoA (R03991MM)
   C02593MM Tetradecanoyl-CoA + C00024MM Acetyl-CoA <=> C00010MM CoA + C05259MM 3-Oxopalmitoyl-CoA  (mitochondrion)

173. R04742MM Decanoyl-CoA+Acetyl-CoA-->CoA+3-Oxododecanoyl-CoA (R04742MM)
   C05274MM Decanoyl-CoA + C00024MM Acetyl-CoA <=> C00010MM CoA + C05263MM 3-Oxododecanoyl-CoA  (mitochondrion)

174. R04747MM Hexanoyl-CoA+Acetyl-CoA-->CoA+3-Oxooctanoyl-CoA (R04747MM)
   C05270MM Hexanoyl-CoA + C00024MM Acetyl-CoA <=> C00010MM CoA + C05267MM 3-Oxooctanoyl-CoA  (mitochondrion)

175. R05064MM (S)-3-Hydroxyisobutyryl-CoA+H2O-->CoA+(S)-3-Hydroxyisobutyrate (R05064MM)
   C06000MM (S)-3-Hydroxyisobutyryl-CoA + C00001MM H2O <=> C00010MM CoA + C06001MM (S)-3-Hydroxyisobutyrate + C00080MM H+  (mitochondrion)

176. R01701MM 3-Methyl-2-oxobutanoicacid+EnzymeN6-(lipoyl)lysine-->[Dihydrolipoyllysine-residue(2-methylpropanoyl)transferase]S-(2-methylpropanoyl)dihydrolipoyllysine+CO2 (R01701MM)
   C00141MM 3-Methyl-2-oxobutanoic acid + C15972MM Enzyme N6-(lipoyl)lysine + C00080MM H+ => C15977MM [Dihydrolipoyllysine-residue (2-methylpropanoyl)transferase] + C00011MM CO2  (mitochondrion)

177. R01702MM 4-Methyl-2-oxopentanoate+EnzymeN6-(lipoyl)lysine-->[Dihydrolipoyllysine-residue(2-methylpropanoyl)transferase]S-(3-methylbutanoyl)dihydrolipoyllysine+CO2 (R01702MM)
   C00233MM 4-Methyl-2-oxopentanoate + C15972MM Enzyme N6-(lipoyl)lysine + C00080MM H+ => C15975MM [Dihydrolipoyllysine-residue (2-methylpropanoyl)transferase] + C00011MM CO2  (mitochondrion)

178. R01858MM dGTP+Pyruvate-->dGDP+Phosphoenolpyruvate (R01858MM)
   C00361MM dGDP + C00074MM Phosphoenolpyruvate + C00080MM H+ => C00286MM dGTP + C00022MM Pyruvate  (mitochondrion)

179. R01940MM 2-Oxoadipate+Lipoamide-->S-Glutaryldihydrolipoamide+CO2 (R01940MM)
   C00322MM 2-Oxoadipate + C15972MM Enzyme N6-(lipoyl)lysine + C00080MM H+ => C06157MM [Dihydrolipoyllysine-residue succinyltransferase] + C00011MM CO2  (mitochondrion)

180. R02487MM Glutaryl-CoA+FAD-->FADH2+Crotonoyl-CoA+CO2 (R02487MM)
   C00527MM Glutaryl-CoA + C00016MM FAD + 2 C00080MM H+ => C01352MM FADH2 + C00877MM Crotonoyl-CoA + C00011MM CO2  (mitochondrion)

181. R03758MM Aminoacetone+CO2-->L-2-Amino-3-oxobutanoicacid (R03758MM)
   C03508MM L-2-Amino-3-oxobutanoic acid + C00080MM H+ => C01888MM Aminoacetone + C00011MM CO2  (mitochondrion)

182. R03777MM Octanoyl-CoA+FAD-->trans-Oct-2-enoyl-CoA+FADH2 (R03777MM)
   C01944MM Octanoyl-CoA + C00016MM FAD + C00080MM H+ => C05276MM trans-Oct-2-enoyl-CoA + C01352MM FADH2  (mitochondrion)

183. R04746MM (S)-Hydroxyoctanoyl-CoA-->trans-Oct-2-enoyl-CoA+H2O (R04746MM)
   C05266MM (S)-Hydroxyoctanoyl-CoA <=> C05276MM trans-Oct-2-enoyl-CoA + C00001MM H2O  (mitochondrion)

184. R03103MM L-2-Aminoadipate6-semialdehyde+NADP++H2O-->L-2-Aminoadipate+NADPH+H+ (R03103MM)
   C04076MM L-2-Aminoadipate 6-semialdehyde + C00006MM NADP+ + C00001MM H2O => C00956MM L-2-Aminoadipate + C00005MM NADPH + 2 C00080MM H+  (mitochondrion)

185. R03857MM Lauroyl-CoA+FAD-->2-trans-Dodecenoyl-CoA+FADH2 (R03857MM)
   C01832MM Lauroyl-CoA + C00016MM FAD + C00080MM H+ => C03221MM 2-trans-Dodecenoyl-CoA + C01352MM FADH2  (mitochondrion)

186. R04170MM (S)-3-Hydroxydodecanoyl-CoA-->2-trans-Dodecenoyl-CoA+H2O (R04170MM)
   C05262MM (S)-3-Hydroxydodecanoyl-CoA <=> C03221MM 2-trans-Dodecenoyl-CoA + C00001MM H2O  (mitochondrion)

187. R04204MM (2S,3S)-3-Hydroxy-2-methylbutanoyl-CoA-->2-Methylbut-2-enoyl-CoA+H2O (R04204MM)
   C04405MM (2S,3S)-3-Hydroxy-2-methylbutanoyl-CoA <=> C03345MM 2-Methylbut-2-enoyl-CoA + C00001MM H2O  (mitochondrion)

188. R04224MM 2-Methylprop-2-enoyl-CoA+H2O-->(S)-3-Hydroxyisobutyryl-CoA (R04224MM)
   C03460MM 2-Methylprop-2-enoyl-CoA + C00001MM H2O <=> C06000MM (S)-3-Hydroxyisobutyryl-CoA  (mitochondrion)